Text mining of the figure suggests these Homo sapiens genes: TPI1, LAT, PBX1, CDKN1B, CGAS, MARCHF5, TRIM21, CD4, ACSL4, STAT1, RUNX1, TLR4, MAP3K8, STAT3

Caption: Schematic representation of the molecular mechanisms of lactylation modification in rheumatic and autoimmune diseases. In RA, elevated H3K9la directly upregulates the expression of IL-6 and MMP genes, aggravating inflammation and cartilage destruction. ART enhances the interaction between histone acetyltransferase p300 and pyruvate PKM2, promoting PKM2 lactylation at the K433 site, preventing its nuclear translocation, and suppressing the proliferation and invasion of FLS. GAS reduces H3K9la levels by inducing degradation of the histone acetyltransferase KAT8, decreasing IL-6 expression, and mitigating synovial inflammation. In SLE, excessive lactate induces lactylation of cyclic GMP–AMP synthase (cGAS), preventing its interaction with the E3 ubiquitin ligase MARCHF5 and blocking its degradation. This stabilization of cGAS amplifies the type I interferon (IFN-I) response and promotes systemic inflammation. Furthermore, lactylation of the transcription factor PBX1 at lysine 40 (K40) enhances its binding to the E3 ubiquitin ligase TRIM21, triggering K29/K63-linked ubiquitination and proteasomal degradation. Reduced PBX1 levels relieve transcriptional repression of the cell cycle inhibitor CDKN1B (p27), leading to abnormal mesangial cell proliferation and progression of lupus nephritis. In EAU, lactylation of Ikaros at lysine 164 (K164) dynamically regulates the expression of IL-2, IL-4, TLR4, and RUNX1, reshaping Th17 differentiation and promoting ocular inflammation. Lactylation of the transcription factor YY1 enhances microglial proliferation and migration, and activates the transcription of pathogenic genes, including STAT3 and CCL5, directly exacerbating uveal tissue injury. In OA, lactylation of UGDH at lysine 6 (K6) disrupts its interaction with STAT1, relieving repression of MAP3K8 transcription, activating the MAPK signaling cascade, and driving ECM degradation. H3K18la promotes glycolytic flux, establishing a self-reinforcing cycle of lactate accumulation, while also upregulating the lipid metabolism enzyme ACSL4, which induces ferroptotic cell death in chondrocytes. In UC, multiple histone lactylation sites, including H3K18la, H3K23la, H4K8la, and H4K12la, are significantly upregulated, generating a pro-inflammatory epigenetic landscape. H4K12la in CD4⁺ T cells is enriched within the promoter region of PKM2, promoting PKM2 expression and subsequent activation of the STAT3 signaling pathway. This cascade drives Th17 differentiation, suppresses Treg formation, and intensifies mucosal inflammation and barrier injury
Paper: Lactylation at the crossroads of immune metabolism and epigenetic regulation: revealing its role in rheumatic immune diseases. Ziheng Zhu, et al. J Transl Med. 2026;24(NA). PMC12772057, F5
Pathway figure: Molecular mechanisms of lactylation modification in rheumatic and autoimmune diseases
